Tetrachlorodibenzodioxin
Oryctolagus cuniculus, Comparative Toxicogenomics Database, MeSH D013749

Tetrachlorodibenzodioxin results in increased expression of mRNA:
- CYP1A1, CYP1A2, CYP1B1 (PMID 20153503)
- ALDH1A1 (PMID 14729976)

Tetrachlorodibenzodioxin results in increased expression of protein:
- CYP1A1, CYP1A2, CYP1B1 (PMID 20153503)

Tetrachlorodibenzodioxin results in decreased expression of protein:
- SLC5A1, SLC5A2 (PMID 15582352)

Tetrachlorodibenzodioxin results in decreased expression of mRNA:
- FOS (PMID 15582352)

Tetrachlorodibenzodioxin affects the localization of protein:
- PRKCD (PMID 20846705)

Interactions in context:
- Tetrachlorodibenzodioxin binds to and results in increased activity of AHR protein (PMID 2982617)
- 6-hydroxy-2,5,7,8-tetramethylchroman-2-carboxylic acid inhibits the reaction [[Tetrachlorodibenzodioxin results in increased activity of CASP3 protein] which results in increased activity of PRKCD protein] (PMID 20846705)
- [Tetrachlorodibenzodioxin results in increased activity of CASP3 protein] which results in increased activity of PRKCD protein (PMID 20846705)
- alpha-naphthoflavone inhibits the reaction [Tetrachlorodibenzodioxin results in increased expression of CYP1A1 mRNA] (PMID 20153503)
- alpha-naphthoflavone inhibits the reaction [Tetrachlorodibenzodioxin results in increased expression of CYP1A1 protein] (PMID 20153503)
- Tetrachlorodibenzodioxin promotes the reaction [NOS2 protein results in increased abundance of Nitric Oxide] (PMID 20153503)
- 6-hydroxy-2,5,7,8-tetramethylchroman-2-carboxylic acid inhibits the reaction [Tetrachlorodibenzodioxin affects the localization of PRKCD protein] (PMID 20846705)
- Acetylcysteine inhibits the reaction [Tetrachlorodibenzodioxin affects the localization of PRKCD protein] (PMID 20846705)
- alpha-naphthoflavone inhibits the reaction [Tetrachlorodibenzodioxin affects the localization of PRKCD protein] (PMID 20846705)
- rottlerin inhibits the reaction [Tetrachlorodibenzodioxin affects the localization of PRKCD protein] (PMID 20846705)

Effects on cell and tissue processes:
- 6-hydroxy-2,5,7,8-tetramethylchroman-2-carboxylic acid inhibits the reaction [Tetrachlorodibenzodioxin results in increased apoptotic process], in Chondrocytes, Cells, Cultured (PMID 20846705)
- Acetylcysteine inhibits the reaction [Tetrachlorodibenzodioxin results in increased apoptotic process], in Chondrocytes, Cells, Cultured (PMID 20153503)
- Tetrachlorodibenzodioxin results in increased apoptotic process, in Chondrocytes, Cells, Cultured (PMID 20153503, 20846705)
- 6-hydroxy-2,5,7,8-tetramethylchroman-2-carboxylic acid inhibits the reaction [Tetrachlorodibenzodioxin results in increased response to oxidative stress], in Chondrocytes, Cells, Cultured (PMID 20153503)
- Acetylcysteine inhibits the reaction [Tetrachlorodibenzodioxin results in increased response to oxidative stress], in Chondrocytes, Cells, Cultured (PMID 20153503)
- alpha-naphthoflavone inhibits the reaction [Tetrachlorodibenzodioxin results in increased response to oxidative stress], in Chondrocytes, Cells, Cultured (PMID 20153503)
- Buthionine Sulfoximine promotes the reaction [Tetrachlorodibenzodioxin results in increased response to oxidative stress], in Chondrocytes, Cells, Cultured (PMID 20153503)
- Tetrachlorodibenzodioxin results in increased response to oxidative stress, in Chondrocytes, Cells, Cultured (PMID 20153503)
